1,2-Dihydroxy-5-(methylthio)pent-1-en-3-one
KEGG compound C15606
Also called: 1,2-Dihydroxy-5-(methylsulfanyl)pent-1-en-3-one

Properties
  Formula: C6H10O3S
  Exact mass: 162.0351
  Mol weight: 162.21

Reactions
  1,2-Dihydroxy-5-(methylthio)pent-1-en-3-one + Oxygen <=> 3-(Methylthio)propanoate + Formate + CO (R07363, EC 1.13.11.53)
  1,2-Dihydroxy-5-(methylthio)pent-1-en-3-one + Oxygen <=> 4-Methylthio-2-oxobutanoic acid + Formate (R07364, EC 1.13.11.54)
  2-Hydroxy-3-keto-5-methylthiopentenyl-1-phosphate + H2O <=> 1,2-Dihydroxy-5-(methylthio)pent-1-en-3-one + Orthophosphate (R07394, EC 3.1.3.77, 3.1.3.87)
  2,3-Diketo-5-methylthiopentyl-1-phosphate + H2O <=> 1,2-Dihydroxy-5-(methylthio)pent-1-en-3-one + Orthophosphate (R07395, EC 3.1.3.77)

Pathways
  Cysteine and methionine metabolism (map00270)
  Metabolic pathways (map01100)

Modules
  Methionine salvage pathway (M00034)

Cross-references
  PubChem: 17396598
  ChEBI: 49252
  NIKKAJI: J1.779.751D
